Summary: This study investigated how late-gestation heat stress (HT) affects extracellular vesicle (EV) protein profiles in dairy cows at parturition
Characterization of extracellular vesicles at parturition in dairy cows with late-gestation heat stress. L.T. Casarotto, et al. JDS Commun. 2026 Jan;7(1). PMC12926086, F0

Summary: This study investigated how late-gestation heat stress (HT) affects extracellular vesicle (EV) protein profiles in dairy cows at parturition. Plasma EV were isolated from heat-stressed and cooled (CL) cows and analyzed by mass spectrometry. A total of 684 proteins were identified, of which 20 differed significantly between treatments. The EV from cooled cows were enriched in extracellular matrix and coagulation proteins, including laminins, collagen IV, fibrinogen, and von Willebrand factor. The presence of these proteins in CL cows suggests that cooling enhances molecular pathways involved in tissue repair and postpartum recovery. Conversely, immunoglobulin-related proteins and specific receptors were reduced in cooled cows, potentially reflecting lower immune stress. These findings indicate that HT during late gestation alters EV-mediated signaling related to metabolism, immune modulation, and tissue remodeling at parturition. The identified proteins may serve as potential biomarkers for assessing maternal adaptation and recovery, emphasizing the importance of environmental cooling during the dry period. NTA = nanoparticle tracking analysis; trt = treatment
